Olfr1393 (MGI:MGI:3031227)
GO-CAM causal activity model. Organism: Mus musculus.

Annotated activities:
- Or2y1g acts causally upstream of or within G protein-coupled receptor signaling pathway [sequence alignment: PMID 14611657]
- Or2y1g acts causally upstream of or within sensory perception of smell [sequence alignment: PMID 14611657]
- Or2y1g has olfactory receptor activity [sequence alignment: PMID 14611657]
Other statements:
- Or2y1g (located in membrane) [sequence alignment: PMID 14611657]